GDP-alpha-D-mannose biosynthesis in Xanthomonas campestris pv. campestris (strain B100)

Class: Nucleotide-sugar biosynthesis

Sub-pathway: alpha-D-mannose 1-phosphate from D-fructose 6-phosphate
Step 1 of 2: Xanthan biosynthesis protein XanB, gene xanB (xcc-b100_3730), UniProt B0RVK6, EC 5.3.1.8, 2.7.7.13
  D-mannose 6-phosphate = D-fructose 6-phosphate [RHEA:12356]
  alpha-D-mannose 1-phosphate + GTP + H(+) = GDP-alpha-D-mannose + diphosphate [RHEA:15229]
Step 2 of 2: Phosphohexose mutases, gene xanA (xcc-b100_3729), UniProt B0RVK5, EC 5.4.2.2, 5.4.2.8
  alpha-D-glucose 1-phosphate = alpha-D-glucose 6-phosphate [RHEA:23536]
  alpha-D-mannose 1-phosphate = D-mannose 6-phosphate [RHEA:11140]
  Cofactors: Mg(2+)
  Function: Involved in xanthan production.

Sub-pathway: GDP-alpha-D-mannose from alpha-D-mannose 1-phosphate (GTP route)
Step 1 of 1: Xanthan biosynthesis protein XanB, gene xanB (xcc-b100_3730), UniProt B0RVK6, EC 5.3.1.8, 2.7.7.13
  D-mannose 6-phosphate = D-fructose 6-phosphate [RHEA:12356]
  alpha-D-mannose 1-phosphate + GTP + H(+) = GDP-alpha-D-mannose + diphosphate [RHEA:15229]
  Function: Involved in xanthan production.
